Acrolein (part 5 of 29)
Homo sapiens, Comparative Toxicogenomics Database, MeSH D000171

- [Acrolein co-treated with methacrylaldehyde co-treated with alpha-pinene co-treated with Ozone] results in increased oxidation of CCNG1 mRNA (PMID 32699268)
- [Acrolein co-treated with methacrylaldehyde co-treated with Ozone] results in increased expression of CCNG1 mRNA (PMID 32845096)
- [Air Pollutants results in increased abundance of [Acrolein co-treated with methacrylaldehyde co-treated with alpha-pinene co-treated with Ozone]] which results in increased oxidation of CCNG1 mRNA (PMID 32699268)
- [Acrolein co-treated with methacrylaldehyde co-treated with alpha-pinene co-treated with Ozone] results in decreased expression of CCNG2 mRNA (PMID 32699268)
- [Air Pollutants results in increased abundance of [Acrolein co-treated with methacrylaldehyde co-treated with alpha-pinene co-treated with Ozone]] which results in decreased expression of CCNG2 mRNA (PMID 32699268)
- [Acrolein co-treated with methacrylaldehyde co-treated with alpha-pinene co-treated with Ozone] results in increased oxidation of CCNI mRNA (PMID 32699268)
- [Air Pollutants results in increased abundance of [Acrolein co-treated with methacrylaldehyde co-treated with alpha-pinene co-treated with Ozone]] which results in increased oxidation of CCNI mRNA (PMID 32699268)
- [Acrolein co-treated with methacrylaldehyde co-treated with alpha-pinene co-treated with Ozone] results in increased oxidation of CCNJL mRNA (PMID 32699268)
- [Air Pollutants results in increased abundance of [Acrolein co-treated with methacrylaldehyde co-treated with alpha-pinene co-treated with Ozone]] which results in increased oxidation of CCNJL mRNA (PMID 32699268)
- [Acrolein co-treated with methacrylaldehyde co-treated with alpha-pinene co-treated with Ozone] results in decreased expression of CCNL1 mRNA (PMID 32699268)
- [Air Pollutants results in increased abundance of [Acrolein co-treated with methacrylaldehyde co-treated with alpha-pinene co-treated with Ozone]] which results in decreased expression of CCNL1 mRNA (PMID 32699268)
- [Acrolein co-treated with methacrylaldehyde co-treated with alpha-pinene co-treated with Ozone] results in increased expression of CCNT2 mRNA (PMID 32699268)
- [Acrolein co-treated with methacrylaldehyde co-treated with Ozone] results in increased expression of CCNT2 mRNA (PMID 32845096)
- [Air Pollutants results in increased abundance of [Acrolein co-treated with methacrylaldehyde co-treated with alpha-pinene co-treated with Ozone]] which results in increased expression of CCNT2 mRNA (PMID 32699268)
- [Acrolein co-treated with methacrylaldehyde co-treated with alpha-pinene co-treated with Ozone] results in increased oxidation of CCNY mRNA (PMID 32699268)
- [Air Pollutants results in increased abundance of [Acrolein co-treated with methacrylaldehyde co-treated with alpha-pinene co-treated with Ozone]] which results in increased oxidation of CCNY mRNA (PMID 32699268)
- [Acrolein co-treated with methacrylaldehyde co-treated with alpha-pinene co-treated with Ozone] results in increased oxidation of CCNYL1 mRNA (PMID 32699268)
- [Air Pollutants results in increased abundance of [Acrolein co-treated with methacrylaldehyde co-treated with alpha-pinene co-treated with Ozone]] which results in increased oxidation of CCNYL1 mRNA (PMID 32699268)
- [Acrolein co-treated with methacrylaldehyde co-treated with Ozone] results in increased expression of CCS mRNA (PMID 32845096)
- [Acrolein co-treated with methacrylaldehyde co-treated with Ozone] results in decreased expression of CCT3 mRNA (PMID 32845096)
- [Acrolein co-treated with methacrylaldehyde co-treated with alpha-pinene co-treated with Ozone] results in increased oxidation of CCT6A mRNA (PMID 32699268)
- [Air Pollutants results in increased abundance of [Acrolein co-treated with methacrylaldehyde co-treated with alpha-pinene co-treated with Ozone]] which results in increased oxidation of CCT6A mRNA (PMID 32699268)
- [Acrolein co-treated with methacrylaldehyde co-treated with alpha-pinene co-treated with Ozone] results in increased oxidation of CCZ1B mRNA (PMID 32699268)
- [Air Pollutants results in increased abundance of [Acrolein co-treated with methacrylaldehyde co-treated with alpha-pinene co-treated with Ozone]] which results in increased oxidation of CCZ1B mRNA (PMID 32699268)
- [Acrolein co-treated with methacrylaldehyde co-treated with alpha-pinene co-treated with Ozone] results in decreased expression of CD164 mRNA (PMID 32699268)
- [Air Pollutants results in increased abundance of [Acrolein co-treated with methacrylaldehyde co-treated with alpha-pinene co-treated with Ozone]] which results in decreased expression of CD164 mRNA (PMID 32699268)
- [Acrolein co-treated with methacrylaldehyde co-treated with Ozone] results in increased expression of CD276 mRNA (PMID 32845096)
- [Acrolein co-treated with methacrylaldehyde co-treated with alpha-pinene co-treated with Ozone] results in increased expression of CD47 mRNA (PMID 32699268)
- [Air Pollutants results in increased abundance of [Acrolein co-treated with methacrylaldehyde co-treated with alpha-pinene co-treated with Ozone]] which results in increased expression of CD47 mRNA (PMID 32699268)
- [Acrolein co-treated with methacrylaldehyde co-treated with Ozone] results in increased oxidation of CD63 mRNA (PMID 32845096)
- [Acrolein co-treated with methacrylaldehyde co-treated with alpha-pinene co-treated with Ozone] results in increased expression of CD81 mRNA (PMID 32699268)
- [Air Pollutants results in increased abundance of [Acrolein co-treated with methacrylaldehyde co-treated with alpha-pinene co-treated with Ozone]] which results in increased expression of CD81 mRNA (PMID 32699268)
- [Acrolein co-treated with methacrylaldehyde co-treated with alpha-pinene co-treated with Ozone] results in increased oxidation of CD83 mRNA (PMID 32699268)
- [Air Pollutants results in increased abundance of [Acrolein co-treated with methacrylaldehyde co-treated with alpha-pinene co-treated with Ozone]] which results in increased oxidation of CD83 mRNA (PMID 32699268)
- [Acrolein co-treated with methacrylaldehyde co-treated with alpha-pinene co-treated with Ozone] results in increased expression of and results in increased oxidation of CD9 mRNA (PMID 32699268)
- [Air Pollutants results in increased abundance of [Acrolein co-treated with methacrylaldehyde co-treated with alpha-pinene co-treated with Ozone]] which results in increased expression of and results in increased oxidation of CD9 mRNA (PMID 32699268)
- [Acrolein co-treated with methacrylaldehyde co-treated with alpha-pinene co-treated with Ozone] results in decreased expression of CDC123 mRNA (PMID 32699268)
- [Air Pollutants results in increased abundance of [Acrolein co-treated with methacrylaldehyde co-treated with alpha-pinene co-treated with Ozone]] which results in decreased expression of CDC123 mRNA (PMID 32699268)
- [Acrolein co-treated with methacrylaldehyde co-treated with alpha-pinene co-treated with Ozone] results in increased oxidation of CDC34 mRNA (PMID 32699268)
- [Air Pollutants results in increased abundance of [Acrolein co-treated with methacrylaldehyde co-treated with alpha-pinene co-treated with Ozone]] which results in increased oxidation of CDC34 mRNA (PMID 32699268)
- [Acrolein co-treated with methacrylaldehyde co-treated with alpha-pinene co-treated with Ozone] results in increased oxidation of CDC42EP4 mRNA (PMID 32699268)
- [Air Pollutants results in increased abundance of [Acrolein co-treated with methacrylaldehyde co-treated with alpha-pinene co-treated with Ozone]] which results in increased oxidation of CDC42EP4 mRNA (PMID 32699268)
- [Acrolein co-treated with methacrylaldehyde co-treated with alpha-pinene co-treated with Ozone] results in increased oxidation of CDC45 mRNA (PMID 32699268)
- [Air Pollutants results in increased abundance of [Acrolein co-treated with methacrylaldehyde co-treated with alpha-pinene co-treated with Ozone]] which results in increased oxidation of CDC45 mRNA (PMID 32699268)
- [Acrolein co-treated with methacrylaldehyde co-treated with alpha-pinene co-treated with Ozone] results in increased oxidation of CDCA7 mRNA (PMID 32699268)
- [Air Pollutants results in increased abundance of [Acrolein co-treated with methacrylaldehyde co-treated with alpha-pinene co-treated with Ozone]] which results in increased oxidation of CDCA7 mRNA (PMID 32699268)
- [Acrolein co-treated with methacrylaldehyde co-treated with alpha-pinene co-treated with Ozone] results in increased oxidation of CDCA7L mRNA (PMID 32699268)
- [Air Pollutants results in increased abundance of [Acrolein co-treated with methacrylaldehyde co-treated with alpha-pinene co-treated with Ozone]] which results in increased oxidation of CDCA7L mRNA (PMID 32699268)
- [Acrolein co-treated with methacrylaldehyde co-treated with alpha-pinene co-treated with Ozone] results in increased expression of and results in increased oxidation of CDH1 mRNA (PMID 32699268)
- [Air Pollutants results in increased abundance of [Acrolein co-treated with methacrylaldehyde co-treated with alpha-pinene co-treated with Ozone]] which results in increased expression of and results in increased oxidation of CDH1 mRNA (PMID 32699268)
- [Acrolein co-treated with methacrylaldehyde co-treated with alpha-pinene co-treated with Ozone] results in increased oxidation of CDH24 mRNA (PMID 32699268)
- [Air Pollutants results in increased abundance of [Acrolein co-treated with methacrylaldehyde co-treated with alpha-pinene co-treated with Ozone]] which results in increased oxidation of CDH24 mRNA (PMID 32699268)
- [Acrolein co-treated with methacrylaldehyde co-treated with alpha-pinene co-treated with Ozone] results in increased expression of CDIN1 mRNA (PMID 32699268)
- [Air Pollutants results in increased abundance of [Acrolein co-treated with methacrylaldehyde co-treated with alpha-pinene co-treated with Ozone]] which results in increased expression of CDIN1 mRNA (PMID 32699268)
- [Acrolein co-treated with methacrylaldehyde co-treated with alpha-pinene co-treated with Ozone] results in increased oxidation of CDK5RAP1 mRNA (PMID 32699268)
- [Air Pollutants results in increased abundance of [Acrolein co-treated with methacrylaldehyde co-treated with alpha-pinene co-treated with Ozone]] which results in increased oxidation of CDK5RAP1 mRNA (PMID 32699268)
- [Acrolein co-treated with methacrylaldehyde co-treated with alpha-pinene co-treated with Ozone] results in increased oxidation of CDK5RAP2 mRNA (PMID 32699268)
- [Air Pollutants results in increased abundance of [Acrolein co-treated with methacrylaldehyde co-treated with alpha-pinene co-treated with Ozone]] which results in increased oxidation of CDK5RAP2 mRNA (PMID 32699268)
- [Acrolein co-treated with methacrylaldehyde co-treated with alpha-pinene co-treated with Ozone] affects the expression of and affects the oxidation of CDK5RAP3 mRNA (PMID 32699268)
- [Air Pollutants results in increased abundance of [Acrolein co-treated with methacrylaldehyde co-treated with alpha-pinene co-treated with Ozone]] which affects the expression of and affects the oxidation of CDK5RAP3 mRNA (PMID 32699268)
- [Acrolein co-treated with methacrylaldehyde co-treated with alpha-pinene co-treated with Ozone] results in decreased expression of CDK6 mRNA (PMID 32699268)
- [Air Pollutants results in increased abundance of [Acrolein co-treated with methacrylaldehyde co-treated with alpha-pinene co-treated with Ozone]] which results in decreased expression of CDK6 mRNA (PMID 32699268)
- [Acrolein co-treated with methacrylaldehyde co-treated with alpha-pinene co-treated with Ozone] results in decreased expression of CDK8 mRNA (PMID 32699268)
- [Air Pollutants results in increased abundance of [Acrolein co-treated with methacrylaldehyde co-treated with alpha-pinene co-treated with Ozone]] which results in decreased expression of CDK8 mRNA (PMID 32699268)
- [Acrolein co-treated with methacrylaldehyde co-treated with alpha-pinene co-treated with Ozone] results in increased oxidation of CDKAL1 mRNA (PMID 32699268)
- [Air Pollutants results in increased abundance of [Acrolein co-treated with methacrylaldehyde co-treated with alpha-pinene co-treated with Ozone]] which results in increased oxidation of CDKAL1 mRNA (PMID 32699268)
- [Acrolein co-treated with methacrylaldehyde co-treated with alpha-pinene co-treated with Ozone] results in increased oxidation of CDKN1A mRNA (PMID 32699268)
- [Air Pollutants results in increased abundance of [Acrolein co-treated with methacrylaldehyde co-treated with alpha-pinene co-treated with Ozone]] which results in increased oxidation of CDKN1A mRNA (PMID 32699268)
- [Acrolein co-treated with methacrylaldehyde co-treated with alpha-pinene co-treated with Ozone] results in increased expression of CDS2 mRNA (PMID 32699268)
- [Air Pollutants results in increased abundance of [Acrolein co-treated with methacrylaldehyde co-treated with alpha-pinene co-treated with Ozone]] which results in increased expression of CDS2 mRNA (PMID 32699268)
- [Acrolein co-treated with methacrylaldehyde co-treated with alpha-pinene co-treated with Ozone] results in decreased expression of CELF1 mRNA (PMID 32699268)
- [Air Pollutants results in increased abundance of [Acrolein co-treated with methacrylaldehyde co-treated with alpha-pinene co-treated with Ozone]] which results in decreased expression of CELF1 mRNA (PMID 32699268)
- [Acrolein co-treated with methacrylaldehyde co-treated with alpha-pinene co-treated with Ozone] results in increased expression of CEMIP2 mRNA (PMID 32699268)
- [Air Pollutants results in increased abundance of [Acrolein co-treated with methacrylaldehyde co-treated with alpha-pinene co-treated with Ozone]] which results in increased expression of CEMIP2 mRNA (PMID 32699268)
- [Acrolein co-treated with methacrylaldehyde co-treated with alpha-pinene co-treated with Ozone] results in increased expression of CEMP1 mRNA (PMID 32699268)
- [Air Pollutants results in increased abundance of [Acrolein co-treated with methacrylaldehyde co-treated with alpha-pinene co-treated with Ozone]] which results in increased expression of CEMP1 mRNA (PMID 32699268)
- [Acrolein co-treated with methacrylaldehyde co-treated with alpha-pinene co-treated with Ozone] results in increased oxidation of CENPF mRNA (PMID 32699268)
- [Air Pollutants results in increased abundance of [Acrolein co-treated with methacrylaldehyde co-treated with alpha-pinene co-treated with Ozone]] which results in increased oxidation of CENPF mRNA (PMID 32699268)
- [Acrolein co-treated with methacrylaldehyde co-treated with alpha-pinene co-treated with Ozone] results in increased oxidation of CENPT mRNA (PMID 32699268)
- [Air Pollutants results in increased abundance of [Acrolein co-treated with methacrylaldehyde co-treated with alpha-pinene co-treated with Ozone]] which results in increased oxidation of CENPT mRNA (PMID 32699268)
- [Acrolein co-treated with methacrylaldehyde co-treated with alpha-pinene co-treated with Ozone] results in increased oxidation of CENPV mRNA (PMID 32699268)
- [Air Pollutants results in increased abundance of [Acrolein co-treated with methacrylaldehyde co-treated with alpha-pinene co-treated with Ozone]] which results in increased oxidation of CENPV mRNA (PMID 32699268)
- [Acrolein co-treated with methacrylaldehyde co-treated with alpha-pinene co-treated with Ozone] results in increased expression of CEP120 mRNA (PMID 32699268)
- [Air Pollutants results in increased abundance of [Acrolein co-treated with methacrylaldehyde co-treated with alpha-pinene co-treated with Ozone]] which results in increased expression of CEP120 mRNA (PMID 32699268)
- [Acrolein co-treated with methacrylaldehyde co-treated with alpha-pinene co-treated with Ozone] results in increased oxidation of CEP128 mRNA (PMID 32699268)
- [Air Pollutants results in increased abundance of [Acrolein co-treated with methacrylaldehyde co-treated with alpha-pinene co-treated with Ozone]] which results in increased oxidation of CEP128 mRNA (PMID 32699268)
- [Acrolein co-treated with methacrylaldehyde co-treated with alpha-pinene co-treated with Ozone] results in increased oxidation of CEP152 mRNA (PMID 32699268)
- [Air Pollutants results in increased abundance of [Acrolein co-treated with methacrylaldehyde co-treated with alpha-pinene co-treated with Ozone]] which results in increased oxidation of CEP152 mRNA (PMID 32699268)
- [Acrolein co-treated with methacrylaldehyde co-treated with alpha-pinene co-treated with Ozone] results in increased oxidation of CEP350 mRNA (PMID 32699268)
- [Acrolein co-treated with methacrylaldehyde co-treated with Ozone] results in increased oxidation of CEP350 mRNA (PMID 32845096)
- [Air Pollutants results in increased abundance of [Acrolein co-treated with methacrylaldehyde co-treated with alpha-pinene co-treated with Ozone]] which results in increased oxidation of CEP350 mRNA (PMID 32699268)
- [Acrolein co-treated with methacrylaldehyde co-treated with alpha-pinene co-treated with Ozone] results in increased expression of CEP57 mRNA (PMID 32699268)
- [Air Pollutants results in increased abundance of [Acrolein co-treated with methacrylaldehyde co-treated with alpha-pinene co-treated with Ozone]] which results in increased expression of CEP57 mRNA (PMID 32699268)
- [Acrolein co-treated with methacrylaldehyde co-treated with alpha-pinene co-treated with Ozone] results in decreased expression of and results in increased oxidation of CEP78 mRNA (PMID 32699268)
- [Air Pollutants results in increased abundance of [Acrolein co-treated with methacrylaldehyde co-treated with alpha-pinene co-treated with Ozone]] which results in decreased expression of and results in increased oxidation of CEP78 mRNA (PMID 32699268)
- [Acrolein co-treated with methacrylaldehyde co-treated with alpha-pinene co-treated with Ozone] results in increased oxidation of CEP85 mRNA (PMID 32699268)
- [Acrolein co-treated with methacrylaldehyde co-treated with Ozone] results in increased oxidation of CEP85 mRNA (PMID 32845096)
- [Air Pollutants results in increased abundance of [Acrolein co-treated with methacrylaldehyde co-treated with alpha-pinene co-treated with Ozone]] which results in increased oxidation of CEP85 mRNA (PMID 32699268)
- [Acrolein co-treated with methacrylaldehyde co-treated with alpha-pinene co-treated with Ozone] affects the expression of CEPT1 mRNA (PMID 32699268)
- [Acrolein co-treated with methacrylaldehyde co-treated with Ozone] results in decreased expression of CEPT1 mRNA (PMID 32845096)
- [Air Pollutants results in increased abundance of [Acrolein co-treated with methacrylaldehyde co-treated with alpha-pinene co-treated with Ozone]] which affects the expression of CEPT1 mRNA (PMID 32699268)
- [Acrolein co-treated with methacrylaldehyde co-treated with alpha-pinene co-treated with Ozone] results in increased oxidation of CES2 mRNA (PMID 32699268)
- [Air Pollutants results in increased abundance of [Acrolein co-treated with methacrylaldehyde co-treated with alpha-pinene co-treated with Ozone]] which results in increased oxidation of CES2 mRNA (PMID 32699268)
- [Acrolein co-treated with methacrylaldehyde co-treated with alpha-pinene co-treated with Ozone] results in increased expression of CETN3 mRNA (PMID 32699268)
- [Air Pollutants results in increased abundance of [Acrolein co-treated with methacrylaldehyde co-treated with alpha-pinene co-treated with Ozone]] which results in increased expression of CETN3 mRNA (PMID 32699268)
- [Acrolein co-treated with methacrylaldehyde co-treated with Ozone] results in increased oxidation of CFL1 mRNA (PMID 32845096)
- [Acrolein co-treated with methacrylaldehyde co-treated with Ozone] results in increased expression of CFLAR mRNA (PMID 32845096)
- [Acrolein co-treated with methacrylaldehyde co-treated with alpha-pinene co-treated with Ozone] results in increased oxidation of CHCHD3 mRNA (PMID 32699268)
- [Air Pollutants results in increased abundance of [Acrolein co-treated with methacrylaldehyde co-treated with alpha-pinene co-treated with Ozone]] which results in increased oxidation of CHCHD3 mRNA (PMID 32699268)
- [Acrolein co-treated with methacrylaldehyde co-treated with alpha-pinene co-treated with Ozone] results in increased oxidation of CHCHD6 mRNA (PMID 32699268)
- [Air Pollutants results in increased abundance of [Acrolein co-treated with methacrylaldehyde co-treated with alpha-pinene co-treated with Ozone]] which results in increased oxidation of CHCHD6 mRNA (PMID 32699268)
- [Acrolein co-treated with methacrylaldehyde co-treated with alpha-pinene co-treated with Ozone] results in increased oxidation of CHCHD7 mRNA (PMID 32699268)
- [Air Pollutants results in increased abundance of [Acrolein co-treated with methacrylaldehyde co-treated with alpha-pinene co-treated with Ozone]] which results in increased oxidation of CHCHD7 mRNA (PMID 32699268)
- [Acrolein co-treated with methacrylaldehyde co-treated with alpha-pinene co-treated with Ozone] results in increased oxidation of CHD2 mRNA (PMID 32699268)
- [Air Pollutants results in increased abundance of [Acrolein co-treated with methacrylaldehyde co-treated with alpha-pinene co-treated with Ozone]] which results in increased oxidation of CHD2 mRNA (PMID 32699268)
- [Acrolein co-treated with methacrylaldehyde co-treated with alpha-pinene co-treated with Ozone] results in decreased expression of and results in increased oxidation of CHD3 mRNA (PMID 32699268)
- [Air Pollutants results in increased abundance of [Acrolein co-treated with methacrylaldehyde co-treated with alpha-pinene co-treated with Ozone]] which results in decreased expression of and results in increased oxidation of CHD3 mRNA (PMID 32699268)
- [Acrolein co-treated with methacrylaldehyde co-treated with alpha-pinene co-treated with Ozone] results in decreased expression of and results in increased oxidation of CHD4 mRNA (PMID 32699268)
- [Air Pollutants results in increased abundance of [Acrolein co-treated with methacrylaldehyde co-treated with alpha-pinene co-treated with Ozone]] which results in decreased expression of and results in increased oxidation of CHD4 mRNA (PMID 32699268)
- [Acrolein co-treated with methacrylaldehyde co-treated with alpha-pinene co-treated with Ozone] results in increased oxidation of CHD7 mRNA (PMID 32699268)
- [Air Pollutants results in increased abundance of [Acrolein co-treated with methacrylaldehyde co-treated with alpha-pinene co-treated with Ozone]] which results in increased oxidation of CHD7 mRNA (PMID 32699268)
- [Acrolein co-treated with methacrylaldehyde co-treated with alpha-pinene co-treated with Ozone] affects the expression of and affects the oxidation of CHD8 mRNA (PMID 32699268)
- [Air Pollutants results in increased abundance of [Acrolein co-treated with methacrylaldehyde co-treated with alpha-pinene co-treated with Ozone]] which affects the expression of and affects the oxidation of CHD8 mRNA (PMID 32699268)
- [Acrolein co-treated with methacrylaldehyde co-treated with alpha-pinene co-treated with Ozone] results in increased expression of CHI3L1 mRNA (PMID 32699268)
- [Acrolein co-treated with methacrylaldehyde co-treated with Ozone] results in increased expression of CHI3L1 mRNA (PMID 32845096)
- [Air Pollutants results in increased abundance of [Acrolein co-treated with methacrylaldehyde co-treated with alpha-pinene co-treated with Ozone]] which results in increased expression of CHI3L1 mRNA (PMID 32699268)
- [Acrolein co-treated with methacrylaldehyde co-treated with alpha-pinene co-treated with Ozone] results in increased oxidation of CHMP7 mRNA (PMID 32699268)
- [Acrolein co-treated with methacrylaldehyde co-treated with Ozone] results in increased oxidation of CHMP7 mRNA (PMID 32845096)
- [Air Pollutants results in increased abundance of [Acrolein co-treated with methacrylaldehyde co-treated with alpha-pinene co-treated with Ozone]] which results in increased oxidation of CHMP7 mRNA (PMID 32699268)
- [Acrolein co-treated with methacrylaldehyde co-treated with alpha-pinene co-treated with Ozone] results in increased oxidation of CHN1 mRNA (PMID 32699268)
- [Air Pollutants results in increased abundance of [Acrolein co-treated with methacrylaldehyde co-treated with alpha-pinene co-treated with Ozone]] which results in increased oxidation of CHN1 mRNA (PMID 32699268)
- [Acrolein co-treated with methacrylaldehyde co-treated with alpha-pinene co-treated with Ozone] results in decreased expression of CHORDC1 mRNA (PMID 32699268)
- [Air Pollutants results in increased abundance of [Acrolein co-treated with methacrylaldehyde co-treated with alpha-pinene co-treated with Ozone]] which results in decreased expression of CHORDC1 mRNA (PMID 32699268)
- [Acrolein co-treated with methacrylaldehyde co-treated with alpha-pinene co-treated with Ozone] results in increased expression of CHTF18 mRNA (PMID 32699268)
- [Acrolein co-treated with methacrylaldehyde co-treated with Ozone] results in increased expression of CHTF18 mRNA (PMID 32845096)
- [Air Pollutants results in increased abundance of [Acrolein co-treated with methacrylaldehyde co-treated with alpha-pinene co-treated with Ozone]] which results in increased expression of CHTF18 mRNA (PMID 32699268)
- [Acrolein co-treated with methacrylaldehyde co-treated with alpha-pinene co-treated with Ozone] results in increased oxidation of CIAO3 mRNA (PMID 32699268)
- [Air Pollutants results in increased abundance of [Acrolein co-treated with methacrylaldehyde co-treated with alpha-pinene co-treated with Ozone]] which results in increased oxidation of CIAO3 mRNA (PMID 32699268)
- [Acrolein co-treated with methacrylaldehyde co-treated with alpha-pinene co-treated with Ozone] results in increased expression of and results in increased oxidation of CIZ1 mRNA (PMID 32699268)
- [Air Pollutants results in increased abundance of [Acrolein co-treated with methacrylaldehyde co-treated with alpha-pinene co-treated with Ozone]] which results in increased expression of and results in increased oxidation of CIZ1 mRNA (PMID 32699268)
- [Acrolein co-treated with methacrylaldehyde co-treated with alpha-pinene co-treated with Ozone] results in increased oxidation of CKAP5 mRNA (PMID 32699268)
- [Air Pollutants results in increased abundance of [Acrolein co-treated with methacrylaldehyde co-treated with alpha-pinene co-treated with Ozone]] which results in increased oxidation of CKAP5 mRNA (PMID 32699268)
- [Acrolein co-treated with methacrylaldehyde co-treated with alpha-pinene co-treated with Ozone] results in increased oxidation of CLASP1 mRNA (PMID 32699268)
- [Air Pollutants results in increased abundance of [Acrolein co-treated with methacrylaldehyde co-treated with alpha-pinene co-treated with Ozone]] which results in increased oxidation of CLASP1 mRNA (PMID 32699268)
- [Acrolein co-treated with methacrylaldehyde co-treated with alpha-pinene co-treated with Ozone] results in increased expression of and results in increased oxidation of CLASRP mRNA (PMID 32699268)
- [Acrolein co-treated with methacrylaldehyde co-treated with Ozone] results in increased expression of CLASRP mRNA (PMID 32845096)
- [Air Pollutants results in increased abundance of [Acrolein co-treated with methacrylaldehyde co-treated with alpha-pinene co-treated with Ozone]] which results in increased expression of and results in increased oxidation of CLASRP mRNA (PMID 32699268)
- [Acrolein co-treated with methacrylaldehyde co-treated with alpha-pinene co-treated with Ozone] results in increased oxidation of CLCN3 mRNA (PMID 32699268)
- [Air Pollutants results in increased abundance of [Acrolein co-treated with methacrylaldehyde co-treated with alpha-pinene co-treated with Ozone]] which results in increased oxidation of CLCN3 mRNA (PMID 32699268)
- [Acrolein co-treated with methacrylaldehyde co-treated with alpha-pinene co-treated with Ozone] results in decreased expression of and results in increased oxidation of CLCN7 mRNA (PMID 32699268)
- [Acrolein co-treated with methacrylaldehyde co-treated with Ozone] results in increased expression of CLCN7 mRNA (PMID 32845096)
- [Air Pollutants results in increased abundance of [Acrolein co-treated with methacrylaldehyde co-treated with alpha-pinene co-treated with Ozone]] which results in decreased expression of and results in increased oxidation of CLCN7 mRNA (PMID 32699268)
- 2-(4-morpholinyl)-8-phenyl-4H-1-benzopyran-4-one inhibits the reaction [Acrolein results in increased expression of CLDN1 protein] (PMID 38142011)
- CLDN1 protein promotes the reaction [Acrolein results in decreased abundance of Doxorubicin] (PMID 38142011)
- CLDN1 protein promotes the reaction [Acrolein results in increased expression of GCLM mRNA] (PMID 38142011)
- CLDN1 protein promotes the reaction [Acrolein results in increased expression of HMOX1 mRNA] (PMID 38142011)
- CLDN1 protein promotes the reaction [Acrolein results in increased expression of NFE2L2 protein] (PMID 38142011)
- CLDN1 protein promotes the reaction [Acrolein results in increased expression of NQO1 mRNA] (PMID 38142011)
- U 0126 inhibits the reaction [Acrolein results in increased expression of CLDN1 protein] (PMID 38142011)
- [Acrolein co-treated with methacrylaldehyde co-treated with alpha-pinene co-treated with Ozone] results in increased expression of CLDN11 mRNA (PMID 32699268)
- [Air Pollutants results in increased abundance of [Acrolein co-treated with methacrylaldehyde co-treated with alpha-pinene co-treated with Ozone]] which results in increased expression of CLDN11 mRNA (PMID 32699268)
